Sir-two-homolog 2 (Sirt2) modulates peripheral myelination through polarity protein Par-3/atypical protein kinase C (aPKC) signaling.
Sir-two-homolog 2 (Sirt2) modulates peripheral myelination through polarity protein Par-3/atypical protein kinase C (aPKC) signaling. Bogdan Beirowski, et al. Proc Natl Acad Sci U S A. 2011 Oct 25;108(43):E952-E961. PMC3203793, F1

Molecular regulation of peripheral myelination by the Sirt2/Par-3/aPKC pathway in SCs: Model illustrating how a decrease in Par-3 acetylation by elevation of Sirt2 levels during myelination results in aPKC inactivation and downstream effects on myelin assembly in SCs.

Candidate Mus musculus genes, from OCR of the figure and alias matching: Apc, Gsk3b, lgl, Par1, ac, Sirt2
